1,6-dihydroxyphenazine N(5),N(10)-dioxide + S-adenosyl-L-methionine = 1-hydroxy-6-methoxyphenazine N(5),N(10)-dioxide + S-adenosyl-L-homocysteine
Rhea reaction RHEA:72639

Left side:
- 1,6-dihydroxyphenazine N(5),N(10)-dioxide [1,6-dihydroxyphenazine N5,N10-dioxide(2−)]: CHEBI:192372; formula C12H6N2O4, charge -2; SMILES [O-]c1cccc2c1[n+]([O-])c1cccc([O-])c1[n+]2[O-]
- S-adenosyl-L-methionine [S-adenosyl-L-methionine zwitterion]: CHEBI:59789; formula C15H23N6O5S, charge 1; SMILES C[S+](CC[C@H]([NH3+])C(=O)[O-])C[C@H]1O[C@@H](n2cnc3c(N)ncnc32)[C@H](O)[C@@H]1O
Right side:
- 1-hydroxy-6-methoxyphenazine N(5),N(10)-dioxide [1-hydroxy-6-methoxyphenazine N5,N10-dioxide(1−)]: CHEBI:192373; formula C13H9N2O4, charge -1; SMILES COc1cccc2c1[n+]([O-])c1cccc([O-])c1[n+]2[O-]
- S-adenosyl-L-homocysteine [S-adenosyl-L-homocysteine zwitterion]: CHEBI:57856; formula C14H20N6O5S, charge 0; SMILES Nc1ncnc2c1ncn2[C@@H]1O[C@H](CSCC[C@H]([NH3+])C(=O)[O-])[C@@H](O)[C@H]1O
Reaction SMILES (left to right): [O-]C1=CC=CC2=[N+]([O-])C3=C([O-])C=CC=C3[N+]([O-])=C12.C[S+](CC[C@H]([NH3+])C(=O)[O-])C[C@H]1O[C@@H](N2C=NC3=C2N=CN=C3N)[C@H](O)[C@@H]1O>>COC1=C2C(=CC=C1)[N+]([O-])=C1C([O-])=CC=CC1=[N+]2[O-].NC1=NC=NC2=C1N=CN2[C@@H]1O[C@H](CSCC[C@H]([NH3+])C(=O)[O-])[C@@H](O)[C@H]1O
Status: approved, chemically balanced.

Enzymes curated in Swiss-Prot (1 proteins, 1 organisms):
- Lysobacter antibioticus: phzM, Phenazine O-methyltransferase PhzM (A0A172J1V3; physiological direction left-to-right; experimental; PMID:29510028)

Literature: PMID:29510028
